Curated chemical-gene interactions, Comparative Toxicogenomics Database
Organism: Rattus norvegicus

Effects on cell and tissue processes:
- [linsidomine results in increased lipid catabolic process] which results in increased abundance of the compound, in Myocytes, Cardiac, Cells, Cultured (PMID 28086193)

Compound: 2E,4Z,7Z-decatrienal (MeSH C508576)
